nonprot cod

Organism: Plasmodium falciparum 3D7
Source: Malaria Parasite Metabolic Pathways (MPMP)

Proteins in the map:
- PF3D7_0829900
- PF3D7_0830100
- PF3D7_1148100
- PF3D7_1148200
- PF3D7_1148500
- PF3D7_1229200
